Pathway figure: Hydrogen sulphide in liver glucose/lipid metabolism and non‐alcoholic fatty liver disease
Paper: Hydrogen sulphide in liver glucose/lipid metabolism and non‐alcoholic fatty liver disease. Inês Mateus, et al. Eur J Clin Invest. 2022 Mar;52(3):e13680. PMC9285505, F1
Possible Homo sapiens genes, matched automatically to the figure's text: MPST, CBS, CAT

Caption: The sources of H2S in the liver. The liver is exposed to H2S from both exogenous and endogenous sources. Exogenously, gut microbiota represents a substantial source for the systemic bioavailability of H2S, which is delivered to the liver via the portal vein. In the colonic lumen, certain bacteria, such as Escherichia coli and Clostridia, are capable to produce H2S from the desulphydration of cysteine. Others, namely the sulphate‐reducing bacteria, are able to reduce the sulphate present in epithelium‐released sulphomucins to produce H2S. Endogenously, in the liver, H2S can be produced non‐enzymatically from polysulphides and thiosulphate when reducing agents are present. However, H2S is majorly synthetized as a by‐product during the metabolism of sulphur‐containing amino acids, such as homocysteine and cysteine, in the transsulphuration pathway, which involves cysteine β‐synthase (CBS), cysteine γ‐lyase (CSE), 3‐mercaptopyruvate sulphurtransferase (MPST) and cysteine aminotransferase (CAT). H2S is a strong mitochondrial poison when present at high concentrations, and cells have developed a system to maintain non‐toxic levels of H2S: the sulphide oxidizing unit (SOU). The mitochondrial oxidation of H2S molecules conducted by the SOU generates electrons and protons that are injected into the mitochondrial electron transport chain, which makes H2S the first inorganic energetic substrate used by mammalian cells
